A lipid-related gene of Rattus norvegicus (LIPID MAPS Proteome Database).

KEGG pathways: Acute myeloid leukemia; Adrenergic signaling in cardiomyocytes; Aldosterone-regulated sodium reabsorption; Amoebiasis; AMPK signaling pathway; Apoptosis; Bacterial invasion of epithelial cells; B cell receptor signaling pathway; cAMP signaling pathway; Carbohydrate digestion and absorption; cGMP-PKG signaling pathway; Chagas disease (American trypanosomiasis); Chemokine signaling pathway; Cholinergic synapse; Chronic myeloid leukemia; Colorectal cancer; Endometrial cancer; Epstein-Barr virus infection; ErbB signaling pathway; Estrogen signaling pathway; Fc epsilon RI signaling pathway; Fc gamma R-mediated phagocytosis; Focal adhesion; FoxO signaling pathway; Glioma; Hepatitis B; Hepatitis C; HIF-1 signaling pathway; HTLV-I infection; Inflammatory mediator regulation of TRP channels; Influenza A; Insulin signaling pathway; Jak-STAT signaling pathway; Leukocyte transendothelial migration; Measles; Melanoma; mTOR signaling pathway; Natural killer cell mediated cytotoxicity; Neurotrophin signaling pathway; Non-alcoholic fatty liver disease (NAFLD); Non-small cell lung cancer; Osteoclast differentiation; Oxytocin signaling pathway; Pancreatic cancer; Pathways in cancer; Phosphatidylinositol signaling system; PI3K-Akt signaling pathway; Platelet activation; Progesterone-mediated oocyte maturation; Prolactin signaling pathway; Prostate cancer; Proteoglycans in cancer; Rap1 signaling pathway; Ras signaling pathway; Regulation of actin cytoskeleton; Renal cell carcinoma; Signaling pathways regulating pluripotency of stem cells; Small cell lung cancer; T cell receptor signaling pathway; Thyroid hormone signaling pathway; TNF signaling pathway; Toll-like receptor signaling pathway; Toxoplasmosis; Type II diabetes mellitus; VEGF signaling pathway; Viral carcinogenesis
Reactome pathways: G beta:gamma signalling through PI3Kgamma; GPCR downstream signaling; G-protein beta:gamma signalling; GPVI-mediated activation cascade; Hemostasis; Metabolism; Metabolism of lipids and lipoproteins; Phospholipid metabolism; PI Metabolism; Platelet activation, signaling and aggregation; Signaling by GPCR; Signal Transduction; Synthesis of PIPs at the plasma membrane
GO function: 1-phosphatidylinositol-3-kinase regulator activity (IDA)
GO process: regulation of phosphatidylinositol 3-kinase activity (IDA)
GO component: phosphatidylinositol 3-kinase complex (IDA); phosphatidylinositol 3-kinase complex, class IB (IEA)
Domains: Phosphoinositide 3-kinase regulatory subunit 5/6

Name of this entry: Pik3r5, phosphoinositide-3-kinase, regulatory subunit 5 (Rattus norvegicus).